E3 ubiquitin ligase: PAXIP1 (PAX interacting protein 1)
Species: Bos taurus
Database: UbiBrowser, known E3 ligase substrates
Description: E3 family: Other

Substrates (1):
- PCNA (proliferating cell nuclear antigen): PMID 22199232
